Curated chemical-gene interactions, Comparative Toxicogenomics Database
Organism: Homo sapiens

The compound results in increased expression of protein:
- AIFM1, BAD, BAX, MLKL, RIPK1, RIPK3 (PMID 31605733)
- CDKN1A (PMID 10766810)
- FN1 (PMID 11821714)

The compound results in increased activity of protein:
- ADRA1A, ADRA1B, ADRA1D (PMID 15306222)
- CASP3, CASP9 (PMID 31605733)

The compound results in decreased activity of protein:
- CA1, CA2 (PMID 28800181)
- REN (PMID 2847676)

The compound results in increased expression of mRNA:
- CDKN1A (PMID 10766810)
- MMP9 (PMID 16574429)
- TGFB1 (PMID 11821714)

The compound binds to protein:
- ADRA1A (PMID 8183249)
- ADRA1D (PMID 15493479)

The compound results in decreased expression of protein:
- BCL2, BCL2L1 (PMID 31605733)

The compound affects the activity of protein:
- CASP2, CASP8 (PMID 31605733)

The compound results in increased stability of mRNA:
- CDKN1A (PMID 10766810)

The compound affects the expression of mRNA:
- GDF15 (PMID 19505289)

The compound results in increased phosphorylation of protein:
- MYL7 (PMID 15621049)

The compound results in increased localization of protein:
- NFATC4 (PMID 16055480)

The compound results in increased secretion of protein:
- NPPA (PMID 2847676)

Interactions in context:
- ACE protein affects the susceptibility to the compound (PMID 18431347)
- ADM protein results in decreased susceptibility to the compound (PMID 15370692)
- 5-methylurapidil inhibits the reaction [[the compound results in increased activity of ADRA1A protein] which results in increased abundance of Calcium] (PMID 16498073)
- ADRA1A protein affects the susceptibility to the compound (PMID 18257748)
- Carvedilol inhibits the reaction [[the compound co-treated with ADRA1A protein] results in increased phosphorylation of MAPK1 protein] (PMID 15306222)
- Carvedilol inhibits the reaction [[the compound co-treated with ADRA1A protein] results in increased phosphorylation of MAPK3 protein] (PMID 15306222)
- Carvedilol inhibits the reaction [[the compound results in increased activity of ADRA1A protein] which results in increased abundance of Calcium] (PMID 15306222)
- [Colforsin co-treated with 1-Methyl-3-isobutylxanthine] affects the reaction [[the compound binds to and results in increased activity of ADRA1A protein] which affects the transport of Potassium] (PMID 19419905)
- [KCND3 protein co-treated with ADRA1A protein] affects the susceptibility to the compound (PMID 11709419)
- KT 5720 inhibits the reaction [[the compound results in increased activity of ADRA1A protein] which results in decreased transport of Potassium] (PMID 15365637)
- Phentolamine inhibits the reaction [[the compound co-treated with ADRA1A protein] results in increased phosphorylation of MAPK1 protein] (PMID 15306222)
- Phentolamine inhibits the reaction [[the compound co-treated with ADRA1A protein] results in increased phosphorylation of MAPK3 protein] (PMID 15306222)
- Phentolamine inhibits the reaction [[the compound results in increased activity of ADRA1A protein] which results in increased abundance of Calcium] (PMID 15306222)
- the compound binds to and results in increased activity of ADRA1A protein (PMID 19419905, 20217639)
- [the compound binds to and results in increased activity of ADRA1A protein] which affects the abundance of Phosphatidylinositol 4,5-Diphosphate (PMID 19419905)
- [the compound binds to and results in increased activity of ADRA1A protein] which affects the transport of Potassium (PMID 19419905)
- [the compound co-treated with ADRA1A protein] results in increased phosphorylation of MAPK1 protein (PMID 15306222)
- [the compound co-treated with ADRA1A protein] results in increased phosphorylation of MAPK3 protein (PMID 15306222)
- the compound results in decreased activity of [KCND3 protein alternative form co-treated with ADRA1A protein] (PMID 11709419)
- [the compound results in increased activity of ADRA1A protein] which affects the transport of Potassium (PMID 15365637)
- [the compound results in increased activity of ADRA1A protein] which results in increased abundance of Calcium (PMID 15306222, 16498073)
- Prazosin inhibits the reaction [[the compound results in increased activity of ADRA1A protein] which results in decreased transport of Potassium] (PMID 15365637)
- Ro 32-0432 inhibits the reaction [[the compound results in increased activity of ADRA1A protein] which results in decreased transport of Potassium] (PMID 15365637)
- ADRA1B protein affects the susceptibility to the compound (PMID 18257748)
- Carvedilol inhibits the reaction [[the compound co-treated with ADRA1B protein] results in increased phosphorylation of MAPK1 protein] (PMID 15306222)
- Carvedilol inhibits the reaction [[the compound co-treated with ADRA1B protein] results in increased phosphorylation of MAPK3 protein] (PMID 15306222)
- Carvedilol inhibits the reaction [[the compound results in increased activity of ADRA1B protein] which results in increased abundance of Calcium] (PMID 15306222)
- Phentolamine inhibits the reaction [[the compound co-treated with ADRA1B protein] results in increased phosphorylation of MAPK1 protein] (PMID 15306222)
- Phentolamine inhibits the reaction [[the compound co-treated with ADRA1B protein] results in increased phosphorylation of MAPK3 protein] (PMID 15306222)
- Phentolamine inhibits the reaction [[the compound results in increased activity of ADRA1B protein] which results in increased abundance of Calcium] (PMID 15306222)
- [the compound co-treated with ADRA1B protein] results in increased phosphorylation of MAPK1 protein (PMID 15306222)
- [the compound co-treated with ADRA1B protein] results in increased phosphorylation of MAPK3 protein (PMID 15306222)
- [the compound results in increased activity of ADRA1B protein] which results in increased abundance of Calcium (PMID 15306222, 16498073)
- ADRA1D protein affects the susceptibility to the compound (PMID 18257748)
- Carvedilol inhibits the reaction [[the compound co-treated with ADRA1D protein] results in increased phosphorylation of MAPK1 protein] (PMID 15306222)
- Carvedilol inhibits the reaction [[the compound co-treated with ADRA1D protein] results in increased phosphorylation of MAPK3 protein] (PMID 15306222)
- Carvedilol inhibits the reaction [[the compound results in increased activity of ADRA1D protein] which results in increased abundance of Calcium] (PMID 15306222)
- Phentolamine inhibits the reaction [[the compound co-treated with ADRA1D protein] results in increased phosphorylation of MAPK1 protein] (PMID 15306222)
- Phentolamine inhibits the reaction [[the compound co-treated with ADRA1D protein] results in increased phosphorylation of MAPK3 protein] (PMID 15306222)
- Phentolamine inhibits the reaction [[the compound results in increased activity of ADRA1D protein] which results in increased abundance of Calcium] (PMID 15306222)
- [the compound co-treated with ADRA1D protein] results in increased phosphorylation of MAPK1 protein (PMID 15306222)
- [the compound co-treated with ADRA1D protein] results in increased phosphorylation of MAPK3 protein (PMID 15306222)
- [the compound results in increased activity of ADRA1D protein] which results in increased abundance of Calcium (PMID 15306222)
- Brimonidine Tartrate promotes the reaction [the compound binds to and results in increased activity of ADRA2A protein] (PMID 10742289)
- the compound promotes the reaction [Brimonidine Tartrate binds to and results in increased activity of ADRA2A protein] (PMID 10742289)
- Prazosin inhibits the reaction [the compound promotes the reaction [Brimonidine Tartrate binds to and results in increased activity of ADRA2A protein]] (PMID 10742289)
- Yohimbine inhibits the reaction [Brimonidine Tartrate promotes the reaction [the compound binds to and results in increased activity of ADRA2A protein]] (PMID 10742289)
- ADRB3 protein results in increased susceptibility to the compound (PMID 16022967)
- amibegron inhibits the reaction [ADRB3 protein results in increased susceptibility to the compound] (PMID 16022967)
- AGT protein modified form promotes the reaction [the compound results in increased abundance of Inositol Phosphates] (PMID 16794485)
- AGT protein modified form results in increased susceptibility to the compound (PMID 16794485)
- Carvedilol inhibits the reaction [AGT protein modified form promotes the reaction [the compound results in increased abundance of Inositol Phosphates]] (PMID 16794485)
- Carvedilol inhibits the reaction [AGT protein modified form results in increased susceptibility to the compound] (PMID 16794485)
- Irbesartan inhibits the reaction [AGT protein modified form results in increased susceptibility to the compound] (PMID 16794485)
- ATP2B4 protein results in increased susceptibility to the compound (PMID 12933703)
- CAV3 protein inhibits the reaction [the compound results in increased expression of MYH7 protein] (PMID 12847114)
- CAV3 protein inhibits the reaction [the compound results in increased phosphorylation of MAPK1 protein] (PMID 12847114)
- CAV3 protein inhibits the reaction [the compound results in increased phosphorylation of MAPK3 protein] (PMID 12847114)
- CAV3 protein results in decreased susceptibility to the compound (PMID 12847114)
- EP300 protein promotes the reaction [[the compound results in increased activity of GATA4 protein] which results in increased expression of EDN1 mRNA] (PMID 12724418)
- chelerythrine inhibits the reaction [the compound results in decreased activity of KCND3 protein alternative form] (PMID 11709419)
- the compound affects the reaction [KCNH2 protein results in increased transport of Potassium] (PMID 19419905)
- LPL protein affects the susceptibility to the compound (PMID 11786490)
- the compound results in increased phosphorylation of and results in increased activity of MAPK1 protein (PMID 18977218)
- RGS3 protein affects the reaction [[Timolol co-treated with the compound] results in increased phosphorylation of and results in increased activity of MAPK1 protein] (PMID 18977218)
- RGS4 protein affects the reaction [[Timolol co-treated with the compound] results in increased phosphorylation of and results in increased activity of MAPK1 protein] (PMID 18977218)
- [Timolol co-treated with the compound] results in increased phosphorylation of and results in increased activity of MAPK1 protein (PMID 18977218)
- the compound results in increased phosphorylation of and results in increased activity of MAPK3 protein (PMID 18977218)
- RGS3 protein affects the reaction [[Timolol co-treated with the compound] results in increased phosphorylation of and results in increased activity of MAPK3 protein] (PMID 18977218)
- RGS4 protein affects the reaction [[Timolol co-treated with the compound] results in increased phosphorylation of and results in increased activity of MAPK3 protein] (PMID 18977218)
- [Timolol co-treated with the compound] results in increased phosphorylation of and results in increased activity of MAPK3 protein (PMID 18977218)
- MYBPC3 mutant form results in increased susceptibility to [Isoproterenol co-treated with the compound] (PMID 22076249)
- ML 7 inhibits the reaction [the compound results in increased phosphorylation of MYL7 protein] (PMID 15621049)
- Wortmannin inhibits the reaction [the compound results in increased phosphorylation of MYL7 protein] (PMID 15621049)
- Y 27632 inhibits the reaction [the compound results in increased phosphorylation of MYL7 protein] (PMID 15621049)
- Cyclosporine inhibits the reaction [the compound results in increased localization of NFATC4 protein] (PMID 16055480)
- Tacrolimus inhibits the reaction [the compound results in increased localization of NFATC4 protein] (PMID 16055480)
- POMC protein results in increased susceptibility to the compound (PMID 2822310, 3015460)

Effects on cell and tissue processes:
- the compound results in increased apoptotic DNA fragmentation, in Cornea, Epithelial Cells, Cells, Cultured (PMID 31605733)
- [the compound co-treated with Isoproterenol] results in increased apoptotic process, in Pulmonary Alveoli, Epithelial Cells, Cell Line (PMID 11504689)
- the compound results in decreased cellular metabolic process, in Cornea, Epithelial Cells, Cells, Cultured (PMID 31605733)
- [the compound results in increased negative regulation of mitotic cell cycle] which results in decreased G2/M transition of mitotic cell cycle, in Cornea, Epithelial Cells, Cells, Cultured (PMID 31605733)
- the compound results in decreased mitochondrion organization, in Cornea, Epithelial Cells, Cells, Cultured, Mitochondria (PMID 31605733)
- [the compound results in increased negative regulation of mitotic cell cycle] which results in increased mitotic S phase, in Cornea, Epithelial Cells, Cells, Cultured (PMID 31605733)
- the compound results in decreased necrotic cell death, in Cornea, Epithelial Cells, Cells, Cultured (PMID 31605733)
- the compound results in increased negative regulation of mitotic cell cycle, in Cornea, Epithelial Cells, Cells, Cultured (PMID 31605733)
- the compound results in increased phosphatidylserine exposure on apoptotic cell surface, in Cornea, Epithelial Cells, Cells, Cultured (PMID 31605733)
- the compound results in increased protein modification process, in A549 Cells (PMID 28209915)
- Hydrocortisone affects the reaction [the compound results in increased regulation of blood pressure], in Blood Vessels (PMID 11575393)
- Labetalol inhibits the reaction [the compound results in increased regulation of blood pressure], in Cardiovascular System (PMID 12778)
- Labetalol inhibits the reaction [the compound results in increased regulation of blood pressure], in Blood Vessels (PMID 8527263)
- Nifedipine inhibits the reaction [the compound results in increased regulation of blood pressure], in Blood Vessels (PMID 3040606)
- [Nitroprusside co-treated with the compound] affects regulation of blood pressure, in Blood Vessels (PMID 15746307)
- Nitroprusside inhibits the reaction [the compound results in increased regulation of blood pressure], in Arteries (PMID 11753003)
- the compound affects regulation of blood pressure, in Cardiovascular System (PMID 8330851, 9539583)
- the compound affects regulation of blood pressure, in Blood Vessels (PMID 17766602, 2582692, 8252937)
- [the compound co-treated with Ephedrine] results in increased regulation of blood pressure, in Arteries (PMID 18806043)
- [the compound co-treated with Fludrocortisone co-treated with Ephedrine co-treated with Yohimbine] results in increased regulation of blood pressure, in Blood Vessels (PMID 10369619)
- the compound inhibits the reaction [Diuretics results in decreased regulation of blood pressure], in Arteries (PMID 21467553)
- the compound results in increased regulation of blood pressure, in Cardiovascular System (PMID 10073742, 10190880, 12778)
- the compound results in increased regulation of blood pressure, in Blood Vessels (PMID 10075057, 11078240, 11446718)
- the compound results in increased regulation of blood pressure, in Arteries (PMID 11753003, 14617591, 16368802)
- Terazosin inhibits the reaction [the compound results in increased regulation of blood pressure], in Cardiovascular System (PMID 10073742)
- Atropine inhibits the reaction [the compound results in decreased regulation of heart rate], in Heart (PMID 11078240)
- [Ephedrine co-treated with the compound] affects regulation of heart rate, in Heart (PMID 18806043)
- the compound results in decreased regulation of heart rate, in Heart (PMID 10073742, 11078240, 17885646)
- the compound affects regulation of mitochondrial membrane potential, in Cornea, Epithelial Cells, Cells, Cultured (PMID 31605733)
- the compound results in increased renal sodium excretion, in Urine (PMID 2847676)
- the compound results in increased vacuole organization, in Cornea, Epithelial Cells, Cells, Cultured, Cytoplasm (PMID 31605733)
- Aldosterone promotes the reaction [the compound results in increased vasoconstriction], in Blood Vessels (PMID 12860833)
- Alprostadil inhibits the reaction [Alprostadil inhibits the reaction [the compound results in increased vasoconstriction]], in Veins (PMID 1378128)
- Alprostadil inhibits the reaction [Isoproterenol inhibits the reaction [the compound results in increased vasoconstriction]], in Veins (PMID 1378128)
- Alprostadil inhibits the reaction [the compound results in increased vasoconstriction], in Veins (PMID 1378128)
- Amiodarone inhibits the reaction [the compound results in increased vasoconstriction], in Hand, Veins (PMID 9757154)
- Amrinone inhibits the reaction [the compound results in increased vasoconstriction], in Hand, Veins (PMID 8626879)
- Aspirin inhibits the reaction [Amiodarone inhibits the reaction [the compound results in increased vasoconstriction]], in Hand, Veins (PMID 9757154)
- Glyburide inhibits the reaction [Amiodarone inhibits the reaction [the compound results in increased vasoconstriction]], in Hand, Veins (PMID 9757154)
- INS protein inhibits the reaction [the compound results in increased vasoconstriction], in Aorta (PMID 12010179)
- Isoproterenol inhibits the reaction [Alprostadil inhibits the reaction [the compound results in increased vasoconstriction]], in Veins (PMID 1378128)
- Isoproterenol inhibits the reaction [Isoproterenol inhibits the reaction [the compound results in increased vasoconstriction]], in Veins (PMID 1378128)
- Isoproterenol inhibits the reaction [the compound results in increased vasoconstriction], in Veins (PMID 1378128)
- Nifedipine inhibits the reaction [the compound results in increased vasoconstriction], in Fingers, Blood Vessels (PMID 2551695)
- Nifedipine inhibits the reaction [the compound results in increased vasoconstriction], in Blood Vessels (PMID 17178974, 3040606)
- [Papaverine co-treated with Lidocaine] inhibits the reaction [the compound results in increased vasoconstriction], in Radial Artery (PMID 14666031)
- Papaverine inhibits the reaction [the compound results in increased vasoconstriction], in Radial Artery (PMID 14688690)
- Phenoxybenzamine inhibits the reaction [the compound results in increased vasoconstriction], in Radial Artery (PMID 14666031, 14688690)
- the compound results in increased vasoconstriction, in Veins (PMID 1378128, 8941028)
- the compound results in increased vasoconstriction, in Cardiovascular System (PMID 2253293)
- the compound results in increased vasoconstriction, in Hand, Veins (PMID 11557915, 8626879, 9757154)
- the compound results in increased vasoconstriction, in Mammary Arteries (PMID 15770431, 9131289)
- the compound results in increased vasoconstriction, in Thoracic Arteries (PMID 7900930)
- the compound results in increased vasoconstriction, in Fingers, Blood Vessels (PMID 2551695)
- the compound results in increased vasoconstriction, in Blood Vessels (PMID 12860833, 16505658, 17178974)
- the compound results in increased vasoconstriction, in Forearm (PMID 15802370)
- the compound results in increased vasoconstriction, in Radial Artery (PMID 14666031, 14688690)
- the compound results in increased vasoconstriction, in Eye, Blood Vessels (PMID 6466184)
- Prazosin inhibits the reaction [the compound results in increased vasoconstriction], in Forearm (PMID 15802370)
- Sertraline inhibits the reaction [the compound results in increased vasoconstriction], in Mammary Arteries (PMID 15770431)
- Sildenafil Citrate inhibits the reaction [the compound results in increased vasoconstriction], in Hand, Veins (PMID 11557915)
- Theophylline inhibits the reaction [the compound results in increased vasoconstriction], in Hand, Veins (PMID 8626879)
- [Verapamil co-treated with Nitroglycerin] inhibits the reaction [the compound results in increased vasoconstriction], in Radial Artery (PMID 14688690)
- the compound affects vasodilation, in Blood Vessels (PMID 9702846)
- [the compound co-treated with Phentolamine] results in increased vasodilation, in Blood Vessels (PMID 11299277)

Compound: Phenylephrine (MeSH D010656)
